Pycr1 (MGI:MGI:2384795)
GO-CAM causal activity model. Organism: Mus musculus.

Other statements:
- Pycr1 (located in mitochondrion (part of brain)) [high throughput direct assay: PMID 14651853]
- Pycr1 (located in mitochondrion (part of liver)) [high throughput direct assay: PMID 14651853]
- Pycr1 (located in mitochondrion (part of metanephros)) [high throughput direct assay: PMID 14651853]
- Pycr1 (located in mitochondrion) [high throughput direct assay: PMID 18614015]